EC 3.1.1.1: carboxylesterase (BRENDA) (part 5 of 22)
Reaction: a carboxylic ester + H2O = an alcohol + a carboxylate

De Simone, G.; Menchise, V.; Manco, G.; Mandrich, L.; Sorrentino, N.; Lang, D.; Rossi, M.; Pedone, C. The crystal structure of a hyper-thermophilic carboxylesterase from the archaeon Archaeoglobus fulgidus (2001), J. Mol. Biol., 314, 507-518.
Organisms: Archaeoglobus fulgidus
Protein: contains a hyper-thermophilic carboxylaesterase AFEST
Reaction and mechanism: a carboxylic ester + H2O = an alcohol + a carboxylate (the catalytic triad consists of Ser160, His285, ans ASp255, and an oxyanion hole binding the nucleophile is formed by Gly88, Gly89, and Ala161)
Crystal structure: enzyme complexed with a sulfonyl derivative, X-ray diffraction structure determination and analysis at resolution 2.2 A
Names used: AFEST

Suoniemi, A.; Tynkkynen, S. Cloning and characterization of an esterase from Propionibacterium freudenreichii ssp. shermanii (2002), Lait, 82, 81-89.
Organisms: Propionibacterium freudenreichii
Protein: ssp. shermanii, enzyme EstA, gene estA
Natural substrates and products: tributyrin + H2O -> ?
Substrates and products: 4-nitrophenyl butyrate + H2O -> 4-nitrophenol + butyrate; 4-nitrophenyl caproate + H2O -> 4-nitrophenol + caproate; preference for short chain fatty acid substrates, no activity with 4-nitrophenyl palmitate or triloin triglyceride and other long chain fatty acid substrates
pH optimum: 8
Temperature optimum: 37 °C
Temperature range: 4-55 °C
Cloning: gene estA, DNA sequence determination and analysis, expression in Escherichia coli
Names used: EstA

Choi, G.S.; Kim, J.Y.; Kim, J.H.; Ryu, Y.W.; Kim, G.J. Construction and characterization of a recombinant esterase with high activity and enantioselectivity to (S)-ketoprofen ethyl ester (2003), Protein Expr. Purif., 29, 85-93.
Organisms: Pseudomonas fluorescens, Pseudomonas fluorescens KCTC1767
Protein: Q8VU79 [Pseudomonas fluorescens, Pseudomonas fluorescens KCTC1767]
Substrates and products: (S)-ketoprofen ethyl ester + H2O -> (S)-ketoprofen + ethanol (enantioselective activity, best substrate) [Pseudomonas fluorescens, Pseudomonas fluorescens KCTC1767]; 4-nitrophenyl acetate + H2O -> 4-nitrophenol + acetate [Pseudomonas fluorescens, Pseudomonas fluorescens KCTC1767]; 4-nitrophenyl butyrate + H2O -> 4-nitrophenol + butyrate [Pseudomonas fluorescens, Pseudomonas fluorescens KCTC1767]; 4-nitrophenyl caprylate + H2O -> 4-nitrophenol + caprylate [Pseudomonas fluorescens, Pseudomonas fluorescens KCTC1767]; 4-nitrophenyl palmitate + H2O -> 4-nitrophenol + palmitate (low activity) [Pseudomonas fluorescens, Pseudomonas fluorescens KCTC1767]
Activators (+): EDTA (slight activation) [Pseudomonas fluorescens]; Triton X-100 (11fold increased activity) [Pseudomonas fluorescens]; Triton X-15 (3.3fold increased activity) [Pseudomonas fluorescens]; Triton X-165 (9.5fold increased activity) [Pseudomonas fluorescens]; Triton X-305 (10.5fold increased activity) [Pseudomonas fluorescens]; Triton X-45 (9.4fold increased activity) [Pseudomonas fluorescens]; Tween 20 (1.7fold increased activity) [Pseudomonas fluorescens]; Tween 40 (6.3fold increased activity) [Pseudomonas fluorescens]; Tween 60 (6.2fold increased activity) [Pseudomonas fluorescens]; Tween 80 (6.6fold increased activity) [Pseudomonas fluorescens]
Inhibitors (-): 2-propanol (slight inhibition) [Pseudomonas fluorescens]; acetone (slight inhibition) [Pseudomonas fluorescens]; Ag2+ (strong inhibition) [Pseudomonas fluorescens]; butanol (strong inhibition) [Pseudomonas fluorescens]; ethanol [Pseudomonas fluorescens]; Fe2+ (strong inhibition) [Pseudomonas fluorescens]; Hg2+ (strong inhibition) [Pseudomonas fluorescens]; no inhibition by methanol [Pseudomonas fluorescens]
Specific activity: 77 µmol/min/mg (purified recombinant enzyme, substrate 4-nitrophenyl palmitate) [Pseudomonas fluorescens]; 387 µmol/min/mg (purified recombinant enzyme, substrate 4-nitrophenyl caprylate) [Pseudomonas fluorescens]; 2598 µmol/min/mg (purified recombinant enzyme, substrate 4-nitrophenyl butyrate) [Pseudomonas fluorescens]; 5242 µmol/min/mg (purified recombinant enzyme, substrate 4-nitrophenyl acetate) [Pseudomonas fluorescens]; 27000 µmol/min/mg (purified recombinant enzyme, substrate (S)-ketoprofen ethyl ester) [Pseudomonas fluorescens]
Subunits: monomer (1 * 42000, recombinant enzyme, SDS-PAGE) [Pseudomonas fluorescens]
Molecular weight: 40000-45000 Da (recombinant enzyme, gel filtration) [Pseudomonas fluorescens]; 42000 Da (1 * 42000, recombinant enzyme, SDS-PAGE) [Pseudomonas fluorescens]
pH optimum: 9.5-10 [Pseudomonas fluorescens]
Temperature optimum: 30 °C [Pseudomonas fluorescens]
Thermal stability: 20-35 °C (stable) [Pseudomonas fluorescens]; 40 °C (2 h, loss of 50% activity) [Pseudomonas fluorescens]
Cloning: genetic analysis, expression in Escherichia coli as N-terminally His-tagged enzyme [Pseudomonas fluorescens]
Purification: recombinant His-tagged enzyme from Escherichia coli [Pseudomonas fluorescens]
Application: biotechnology (engineered enzyme can be used to produce the enantiomer (S)-ketoprofen for pharmacological or pharmaceutical use) [Pseudomonas fluorescens]

Suzuki, T.; Nakayama, T.; Choo, D.W.; Hirano, Y.; Kurihara, T.; Nishino, T.; Esaki, N. Cloning, heterologous expression, renaturation, and characterization of a cold-adapted esterase with unique primary structure from a psychrotroph Pseudomonas sp. strain B11-1 (2003), Protein Expr. Purif., 30, 171-178.
Organisms: Pseudomonas sp., Pseudomonas sp. B11-1
Protein: Q8GR22 (cold-adapted enzyme) [Pseudomonas sp., Pseudomonas sp. B11-1]
Substrates and products: 4-nitrophenyl acetate + H2O -> 4-nitrophenol + acetate [Pseudomonas sp., Pseudomonas sp. B11-1]; 4-nitrophenyl butyrate + H2O -> 4-nitrophenol + butyrate [Pseudomonas sp., Pseudomonas sp. B11-1]; 4-nitrophenyl caproate + H2O -> 4-nitrophenol + caproate [Pseudomonas sp.]; 4-nitrophenyl caprylate + H2O -> 4-nitrophenol + caprylate [Pseudomonas sp.]; 4-nitrophenyl laurate + H2O -> 4-nitrophenol + laurate [Pseudomonas sp.]; 4-nitrophenyl palmitate + H2O -> 4-nitrophenol + palmitate [Pseudomonas sp.]; 4-nitrophenyl valerate + H2O -> 4-nitrophenol + valerate [Pseudomonas sp.]; butyl octanoate + H2O -> butanol + octanoate [Pseudomonas sp.]; ethyl hexanoate + H2O -> ethanol + hexanoate [Pseudomonas sp.]; ethyl laurate + H2O -> ethanol + laurate [Pseudomonas sp.]; ethyl myristate + H2O -> ethanol + myristate [Pseudomonas sp.]; ethyl octanoate + H2O -> ethanol + octanoate [Pseudomonas sp.]; ethyl pelargonate + H2O -> ethanol + pelargonate [Pseudomonas sp.]; isopentyl octanoate + H2O -> isopentanol + octanoate [Pseudomonas sp.]; isopropyl octanoate + H2O -> isopropanol + octanoate [Pseudomonas sp.]; methyl octanoate + H2O -> methanol + octanoate [Pseudomonas sp.]; hydrolysis of vinyl and aryl esters of chain length C4-C6 [Pseudomonas sp., Pseudomonas sp. B11-1]; p-tolyl octanoate + H2O -> p-toluol + octanoate [Pseudomonas sp.]; pentyl octanoate + H2O -> pentanol + octanoate [Pseudomonas sp.]; phenyl acetate + H2O -> phenol + acetate [Pseudomonas sp., Pseudomonas sp. B11-1]; tributyrin + H2O -> ? [Pseudomonas sp., Pseudomonas sp. B11-1]; vinyl acetate + H2O -> vinyl alcohol + acetate [Pseudomonas sp.]; vinyl butyrate + H2O -> vinyl alcohol + butyrate [Pseudomonas sp.]; vinyl hexanoate + H2O -> vinyl alcohol + hexanoate [Pseudomonas sp.]; vinyl octanoate + H2O -> vinyl alcohol + octanoate [Pseudomonas sp.]; vinyl propionate + H2O -> vinyl alcohol + propionate [Pseudomonas sp.]
Specific activity: substrate specificty [Pseudomonas sp.]; 48 µmol/min/mg (purified renatured, recombinant enzyme, substrate p-tolyl octanoate) [Pseudomonas sp.]; 58.2 µmol/min/mg (purified renatured, recombinant enzyme, substrate 4-nitrophenyl butyrate) [Pseudomonas sp.]; 62 µmol/min/mg (purified renatured, recombinant enzyme, substrate vinyl octanoate) [Pseudomonas sp.]; 86 µmol/min/mg (purified renatured, recombinant enzyme, substrate vinyl hexanoate) [Pseudomonas sp.]
Subunits: tetramer (or higher oligomeric state, 4 * 69000, calculation from amino acid sequence) [Pseudomonas sp.]
Molecular weight: 69000 Da (or higher oligomeric state, 4 * 69000, calculation from amino acid sequence) [Pseudomonas sp.]; 300000 Da (recombinant enzyme, gel filtration) [Pseudomonas sp.]
pH optimum: 8 (about) [Pseudomonas sp.]
Temperature optimum: cold-adapted enzyme [Pseudomonas sp.]; 45 °C (about) [Pseudomonas sp.]
Temperature range: 20-55 °C (50% activity at 20°C and 55°C) [Pseudomonas sp.]
Thermal stability: 30 °C (60 min, more than 90% remaining activity) [Pseudomonas sp.]; 50 °C (30 min, complete loss of activity) [Pseudomonas sp.]
Stability: Triton X-100 is essential for enzyme stability after solubilization [Pseudomonas sp.]
Cloning: gene PsEst1, DNA and amino acid sequence determination and analysis, overexpression of the cold-adapted enzyme in Escherichia coli BL21(DE3), formation of inclusion bodies [Pseudomonas sp.]
Purification: recombinant enzyme solubilized as denatured protein from inclusion bodies after expression in Escherichia coli, denaturation by 8 M urea, purification to homogeneity [Pseudomonas sp.]
Renaturation: renaturation to the catalytically active recombinant enzyme from 8 M urea by dialysis in presence of 0.1% Triton X-100, detergents are essential for the efficient renaturation, 0.05-0.1% Triton X-100 is most efficient followed by 0.1% cholic acid, 30% glycerol and 0.05% CHAPS, and 0.1 M sarcosine, overview [Pseudomonas sp.]

Kuznetsova, E.; Proudfoot, M.; Sanders, S.A.; Reinking, J.; Savchenko, A.; Arrowsmith, C.H.; Edwards, A.M.; Yakunin, A.F. Enzyme genomics: Application of general enzymatic screens to discover new enzymes (2005), FEMS Microbiol. Rev., 29, 263-279.
Organisms: Escherichia coli
Protein: frsA (P04335)
Substrates and products: p-nitrophenyl butyrate + H2O -> p-nitrophenol + butanoate
Stability: stable
Storage: 4°C, 5% glycerol, 0.5 M NaCl, pH 7.5, no loss in activity after several months
Names used: esterase

Pesaresi, A.; Devescovi, G.; Lamba, D.; Venturi, V.; Degrassi, G. Isolation, characterization, and heterologous expression of a carboxylesterase of Pseudomonas aeruginosa PAO1 (2005), Curr. Microbiol., 50, 102-109.
Organisms: Pseudomonas aeruginosa, Pseudomonas aeruginosa PAO1
Substrates and products: 1-naphthyl acetate + H2O -> 1-naphthol + acetate [Pseudomonas aeruginosa]; 1-naphthyl butanoate + H2O -> 1-naphthol + butanoate (54% of the activity with 1-naphthyl acetate) [Pseudomonas aeruginosa]; 1-naphthyl caprylate + H2O -> 1-naphthol + caprylate (14% of the activity with 1-naphthyl acetate) [Pseudomonas aeruginosa]; 1-naphthyl laurate + H2O -> 1-naphthol + laurate (9% of the activity with 1-naphthyl acetate) [Pseudomonas aeruginosa]; 1-naphthyl oleate + H2O -> 1-naphthol + oleate (2% of the activity with 1-naphthyl acetate) [Pseudomonas aeruginosa]; 4-methylumbelliferyl acetate + H2O -> 4-methylumbelliferone + acetate [Pseudomonas aeruginosa, Pseudomonas aeruginosa PAO1]; 4-nitrophenyl acetate + H2O -> 4-nitrophenol + acetate [Pseudomonas aeruginosa]; 4-nitrophenyl butanoate + H2O -> 4-nitrophenol + butanoate [Pseudomonas aeruginosa]; alpha-naphthyl acetate + H2O -> alpha-naphthol + acetate [Pseudomonas aeruginosa PAO1]; alpha-naphthyl butyrate + H2O -> alpha-naphthol + butyrate [Pseudomonas aeruginosa PAO1]; carboxyfluorescein diacetate + H2O -> carboxyfluorescein + acetate [Pseudomonas aeruginosa]; carboxyfluorescein diacetate + H2O -> ? [Pseudomonas aeruginosa PAO1]; fluorescein diacetate + H2O -> ? [Pseudomonas aeruginosa PAO1]; fluorescein diacetate + H2O -> fluorescein + acetate [Pseudomonas aeruginosa]; p-nitrophenyl acetate + H2O -> p-nitrophenol + acetate [Pseudomonas aeruginosa PAO1]; p-nitrophenyl butyrate -> p-nitrophenol + butyrate [Pseudomonas aeruginosa PAO1]
Metals and ions: MgCl2 (slight activation) [Pseudomonas aeruginosa]
Inhibitors (-): Co2+ [Pseudomonas aeruginosa PAO1]; CoCl2 (1mM, 34% residual activity) [Pseudomonas aeruginosa]; Cu2+ [Pseudomonas aeruginosa PAO1]; CuCl2 (1 mM, 59% residual activity) [Pseudomonas aeruginosa]; dithiothreitol (1 mM, 58% residual activity) [Pseudomonas aeruginosa]; DTT (1 mM, 42% inhibition) [Pseudomonas aeruginosa PAO1]; Fe2+ [Pseudomonas aeruginosa PAO1]; Fe3+ [Pseudomonas aeruginosa PAO1]; FeCl2 (1 mM, 40% residual activity) [Pseudomonas aeruginosa]; FeCl3 (1 mM, 38% residual activity) [Pseudomonas aeruginosa]; not inhibitory: EDTA [Pseudomonas aeruginosa]; no inhibition by EDTA [Pseudomonas aeruginosa PAO1]; Ni2+ [Pseudomonas aeruginosa PAO1]; NiCl2 (1 mM, 35% residual activity) [Pseudomonas aeruginosa]; phenylmethylsulfonyl fluoride (0.1 mM, 48% residual activity) [Pseudomonas aeruginosa]; phenylmethylsulfonyl fluoride (complete inhibition above 1 mM) [Pseudomonas aeruginosa PAO1]; Zn2+ [Pseudomonas aeruginosa PAO1]; ZnCl2 (1 mM, 36% residual activity) [Pseudomonas aeruginosa]
KM: 0.43 mM for p-nitrophenyl acetate [Pseudomonas aeruginosa PAO1]; 0.43 mM for 4-nitrophenyl acetate (pH 9.0, 25°C) [Pseudomonas aeruginosa]
kcat: 170 s-1 for fluorescein diacetate [Pseudomonas aeruginosa, Pseudomonas aeruginosa PAO1]; 1600 s-1 for 1-naphthyl butanoate [Pseudomonas aeruginosa]; 1600 s-1 for alpha-naphthyl butyrate [Pseudomonas aeruginosa PAO1]; 1700 s-1 for p-nitrophenyl butyrate [Pseudomonas aeruginosa PAO1]; 1700 s-1 for 4-nitrophenyl butanoate [Pseudomonas aeruginosa]; 2800 s-1 for carboxyfluorescein diacetate [Pseudomonas aeruginosa, Pseudomonas aeruginosa PAO1]; 3000 s-1 for Alpha-naphthyl acetate [Pseudomonas aeruginosa PAO1]; 3000 s-1 for 1-naphthyl acetate [Pseudomonas aeruginosa]; 6400 s-1 for 4-nitrophenyl acetate [Pseudomonas aeruginosa]; 6400 s-1 for p-nitrophenyl acetate [Pseudomonas aeruginosa PAO1]; 8500 s-1 for 4-yethylumbelliferyl acetate [Pseudomonas aeruginosa, Pseudomonas aeruginosa PAO1]
Specific activity: 7310 µmol/min/mg (25°C, pH 7.0) [Pseudomonas aeruginosa PAO1]; 7310 µmol/min/mg (pH 9.0, 25°C) [Pseudomonas aeruginosa]
Subunits: monomer (1 * 24000, SDS-PAGE) [Pseudomonas aeruginosa PAO1]; monomer (1 * 28000, SDS-PAGE, 1 * 24691, ESI-MS) [Pseudomonas aeruginosa]
Molecular weight: 19300 Da (gel filtration) [Pseudomonas aeruginosa, Pseudomonas aeruginosa PAO1]; 24000 Da (1 * 24000, SDS-PAGE) [Pseudomonas aeruginosa PAO1]; 24691 Da (1 * 28000, SDS-PAGE, 1 * 24691, ESI-MS) [Pseudomonas aeruginosa]; 28000 Da (1 * 28000, SDS-PAGE, 1 * 24691, ESI-MS) [Pseudomonas aeruginosa]
pH optimum: 9 [Pseudomonas aeruginosa, Pseudomonas aeruginosa PAO1]
pH range: 8-10 (about 40% of maximal activity at pH 8.0 and 10.0) [Pseudomonas aeruginosa PAO1]
Temperature optimum: 55 °C [Pseudomonas aeruginosa, Pseudomonas aeruginosa PAO1]
Temperature range: 45-65 °C (45°C: about 60% of maximal activity, 65°C: about 50% of maximal activity) [Pseudomonas aeruginosa PAO1]
pI: 5 (calculated) [Pseudomonas aeruginosa]; 5.2 (isoelectric focusing) [Pseudomonas aeruginosa]; 5.2 (isoelectric focusing, pH-range 3-10) [Pseudomonas aeruginosa PAO1]
pH stability: 4-8 (stable) [Pseudomonas aeruginosa PAO1]
Thermal stability: 50 °C (pH 9, 2 h, stable up to) [Pseudomonas aeruginosa PAO1]; 50 °C (pH 9.0, 2 h, stable up to 50°C) [Pseudomonas aeruginosa]
Cloning: expression in Escherichia coli [Pseudomonas aeruginosa, Pseudomonas aeruginosa PAO1]
Purification: recombinant [Pseudomonas aeruginosa PAO1]; recombinant protein [Pseudomonas aeruginosa]

Wilhelm, S.; Tommassen, J.; Jaeger, K.E. A novel lipolytic enzyme located in the outer membrane of Pseudomonas aeruginosa (1999), J. Bacteriol., 181, 6977-6986.
Organisms: Pseudomonas aeruginosa
Protein: estA (O33407)
Substrates and products: p-nitrophenyl palmitate -> p-nitrophenol + palmitate
Localisation: membrane (enzyme is located in the outer membrane with the catalytic domain exposed to the surface)
Subunits: x * 66000, SDS-PAGE
Molecular weight: 66000 Da (x * 66000, SDS-PAGE)
Cloning: expression in Escherichia coli

Chahinian, H.; Ali, Y.B.; Abousalham, A.; Petry, S.; Mandrich, L.; Manco, G.; Canaan, S.; Sarda, L. Substrate specificity and kinetic properties of enzymes belonging to the hormone-sensitive lipase family: comparison with non-lipolytic and lipolytic carboxylesterases (2005), Biochim. Biophys. Acta, 1738, 29-36.
Organisms: Alicyclobacillus acidocaldarius, Archaeoglobus fulgidus, Homo sapiens
Protein: isoform hormone-sensitive lipase [Homo sapiens]
Substrates and products: 4-nitrophenyl butanoate + H2O -> 4-nitrophenol + butanoate [Homo sapiens, Archaeoglobus fulgidus, Alicyclobacillus acidocaldarius]; triacetin + H2O -> ? [Archaeoglobus fulgidus, Alicyclobacillus acidocaldarius]; tributyrin + H2O -> ? [Homo sapiens, Archaeoglobus fulgidus, Alicyclobacillus acidocaldarius]; tripropionin + H2O -> ? [Homo sapiens, Archaeoglobus fulgidus, Alicyclobacillus acidocaldarius]; vinyl acetate + H2O -> vinyl alcohol + acetate [Homo sapiens, Archaeoglobus fulgidus, Alicyclobacillus acidocaldarius]; vinyl butanoate + H2O -> vinyl alcohol + butanoate [Homo sapiens, Archaeoglobus fulgidus, Alicyclobacillus acidocaldarius]; vinyl laurate + H2O -> vinyl alcohol + laurate [Homo sapiens, Archaeoglobus fulgidus, Alicyclobacillus acidocaldarius]; vinyl propionate + H2O -> vinyl alcohol + propionate [Homo sapiens, Archaeoglobus fulgidus, Alicyclobacillus acidocaldarius]
KM: 0.04 mM for 4-nitrophenyl butanoate (pH 7.5, 25°C) [Archaeoglobus fulgidus]; 0.05 mM for 4-nitrophenyl butanoate (pH 7.5, 25°C) [Alicyclobacillus acidocaldarius]; 0.05 mM for tributyrin (pH 7.5, 25°C) [Archaeoglobus fulgidus]; 0.07 mM for tributyrin (pH 7.5, 25°C) [Alicyclobacillus acidocaldarius]; 0.3 mM for tripropionin (pH 7.5, 25°C) [Archaeoglobus fulgidus]; 0.4 mM for tributyrin (pH 7.5, 25°C) [Homo sapiens]; 0.75 mM for tripropionin (pH 7.5, 25°C) [Alicyclobacillus acidocaldarius]; 1 mM for 4-nitrophenyl butanoate (pH 7.5, 25°C) [Homo sapiens]; 2.5 mM for vinyl acetate (pH 7.5, 25°C) [Alicyclobacillus acidocaldarius]; 2.5 mM for vinyl butanoate (pH 7.5, 25°C) [Archaeoglobus fulgidus]; 3 mM for vinyl laurate (pH 7.5, 25°C) [Homo sapiens]; 3 mM for vinyl butanoate (pH 7.5, 25°C) [Alicyclobacillus acidocaldarius]; 4 mM for vinyl acetate (pH 7.5, 25°C) [Archaeoglobus fulgidus]; 6 mM for vinyl propionate (pH 7.5, 25°C) [Alicyclobacillus acidocaldarius]; 7 mM for vinyl propionate (pH 7.5, 25°C) [Archaeoglobus fulgidus]; 10 mM for Triacetin (pH 7.5, 25°C) [Archaeoglobus fulgidus]; 11 mM for vinyl butanoate (pH 7.5, 25°C) [Homo sapiens]; 12 mM for Triacetin (pH 7.5, 25°C) [Alicyclobacillus acidocaldarius]; 15 mM for tripropionin (pH 7.5, 25°C) [Homo sapiens]; 70 mM for vinyl propionate (pH 7.5, 25°C) [Homo sapiens]; 170 mM for vinyl acetate (pH 7.5, 25°C) [Homo sapiens]
kcat: 7 s-1 for tripropionin (pH 7.5, 25°C) [Homo sapiens]; 18 s-1 for tributyrin (pH 7.5, 25°C) [Homo sapiens]; 31 s-1 for vinyl laurate (pH 7.5, 25°C) [Homo sapiens]; 40 s-1 for Triacetin (pH 7.5, 25°C) [Archaeoglobus fulgidus]; 50 s-1 for vinyl acetate (pH 7.5, 25°C) [Archaeoglobus fulgidus]; 95 s-1 for tributyrin (pH 7.5, 25°C) [Archaeoglobus fulgidus]; 105 s-1 for vinyl propionate (pH 7.5, 25°C) [Homo sapiens]; 110 s-1 for vinyl acetate (pH 7.5, 25°C) [Alicyclobacillus acidocaldarius]; 110 s-1 for tripropionin (pH 7.5, 25°C) [Archaeoglobus fulgidus]; 140 s-1 for 4-nitrophenyl butanoate (pH 7.5, 25°C) [Archaeoglobus fulgidus]; 140 s-1 for vinyl acetate (pH 7.5, 25°C) [Homo sapiens]; 190 s-1 for 4-nitrophenyl butanoate (pH 7.5, 25°C) [Homo sapiens]; 200 s-1 for vinyl propionate (pH 7.5, 25°C) [Archaeoglobus fulgidus]; 210 s-1 for vinyl butanoate (pH 7.5, 25°C) [Homo sapiens, Archaeoglobus fulgidus]; 480 s-1 for 4-nitrophenyl butanoate (pH 7.5, 25°C) [Alicyclobacillus acidocaldarius]; 835 s-1 for tripropionin (pH 7.5, 25°C) [Alicyclobacillus acidocaldarius]; 945 s-1 for Triacetin (pH 7.5, 25°C) [Alicyclobacillus acidocaldarius]; 980 s-1 for vinyl propionate (pH 7.5, 25°C) [Alicyclobacillus acidocaldarius]; 1290 s-1 for tributyrin (pH 7.5, 25°C) [Alicyclobacillus acidocaldarius]; 1930 s-1 for vinyl butanoate (pH 7.5, 25°C) [Alicyclobacillus acidocaldarius]
Names used: hormone-sensitive lipase [Homo sapiens]; HSL [Homo sapiens]

Linke, T.; Dawson, H.; Harrison, E.H. Isolation and characterization of a microsomal acid retinyl ester hydrolase (2005), J. Biol. Chem., 280, 23287-23294.
Organisms: Rattus norvegicus
Substrates and products: no substrate: cholesteryl oleate; retinyl palmitate + H2O -> retinol + palmitate; triolein + H2O -> ?
Activators (+): Triton X-100 (3fold stimulation)
KM: 0.086 mM for retinyl palmitate (pH 5.0, 37°C)
Specific activity: 437 µmol/min/mg (pH 5.0, 37°C)
Localisation: microsome
Source tissue: heart; kidney; liver (high expression); lung (high expression); testis
Post-translational modification: glycoprotein (N-linked glycosylation, high mannose-type carbohydrate)
Subunits: trimer (3 * 62000, mass spectrometry, deglycosylated enzyme, 3* 60300, mass spectrometry)
Molecular weight: 62000 Da (3 * 62000, mass spectrometry, deglycosylated enzyme, 3* 60300, mass spectrometry); 176000 Da (gel filtration)
pH optimum: 8
pH range: 5-7.4 (80-90% of maximum activity)
Names used: acid retinyl ester hydrolase; AREH; ES-10

Choi, Y.J.; Miguez, C.B.; Lee, B.H. Characterization and heterologous gene expression of a novel esterase from Lactobacillus casei CL96 (2004), Appl. Environ. Microbiol., 70, 3213-3221.
Organisms: Lacticaseibacillus casei, Lacticaseibacillus casei CL96
Protein: estI (Q840T2) [Lacticaseibacillus casei, Lacticaseibacillus casei CL96]
Reaction and mechanism: a carboxylic ester + H2O = an alcohol + a carboxylate (catalytic triad consists of S325, D516, and H558) [Lacticaseibacillus casei]
Substrates and products: 4-nitrophenyl acetate + H2O -> 4-nitrophenol + acetate [Lacticaseibacillus casei, Lacticaseibacillus casei CL96]; 4-nitrophenyl butanoate + H2O -> 4-nitrophenol + butanoate [Lacticaseibacillus casei, Lacticaseibacillus casei CL96]; 4-nitrophenyl caprate + H2O -> 4-nitrophenol + capric acid [Lacticaseibacillus casei, Lacticaseibacillus casei CL96]; 4-nitrophenyl caproate + H2O -> 4-nitrophenol + caproate [Lacticaseibacillus casei, Lacticaseibacillus casei CL96]; 4-nitrophenyl caprylate + H2O -> 4-nitrophenol + caprylate [Lacticaseibacillus casei]; 4-nitrophenyl laurate + H2O -> 4-nitrophenol + lauric acid [Lacticaseibacillus casei, Lacticaseibacillus casei CL96]
Metals and ions: Ca2+ (stimulation) [Lacticaseibacillus casei]; Mn2+ (stimulation) [Lacticaseibacillus casei]; Zn2+ (stimulation) [Lacticaseibacillus casei]
Inhibitors (-): 2-mercaptoethanol [Lacticaseibacillus casei]; Ag+ [Lacticaseibacillus casei]; DEPC (histidine modifier) [Lacticaseibacillus casei]; Hg2+ [Lacticaseibacillus casei]; PAO (cysteine modifier) [Lacticaseibacillus casei]
KM: 0.014 mM for 4-nitrophenyl caprylate (pH 7.0, 37°C) [Lacticaseibacillus casei]; 0.019 mM for 4-nitrophenyl caproate (pH 7.0, 37°C) [Lacticaseibacillus casei]; 0.043 mM for 4-nitrophenyl caprate (pH 7.0, 37°C) [Lacticaseibacillus casei]; 0.097 mM for 4-nitrophenyl butanoate (pH 7.0, 37°C) [Lacticaseibacillus casei]; 0.134 mM for 4-nitrophenyl acetate (pH 7.0, 37°C) [Lacticaseibacillus casei]; 0.186 mM for 4-nitrophenyl laurate (pH 7.0, 37°C) [Lacticaseibacillus casei]
kcat: 0.024 s-1 for 4-nitrophenyl laurate (pH 7.0, 37°C) [Lacticaseibacillus casei]; 0.032 s-1 for 4-nitrophenyl acetate (pH 7.0, 37°C) [Lacticaseibacillus casei]; 0.089 s-1 for 4-nitrophenyl caprate (pH 7.0, 37°C) [Lacticaseibacillus casei]; 0.099 s-1 for 4-nitrophenyl butanoate (pH 7.0, 37°C) [Lacticaseibacillus casei]; 0.119 s-1 for 4-nitrophenyl caproate (pH 7.0, 37°C) [Lacticaseibacillus casei]; 0.125 s-1 for 4-nitrophenyl caprylate (pH 7.0, 37°C) [Lacticaseibacillus casei]
Subunits: x * 67500, SDS-PAGE, x * 67064, calculated, protein with S-tag [Lacticaseibacillus casei]
Molecular weight: 67064 Da (x * 67500, SDS-PAGE, x * 67064, calculated, protein with S-tag) [Lacticaseibacillus casei]; 67500 Da (x * 67500, SDS-PAGE, x * 67064, calculated, protein with S-tag) [Lacticaseibacillus casei]
pH optimum: 7 [Lacticaseibacillus casei]
Temperature optimum: 37 °C [Lacticaseibacillus casei]
pH stability: 6-8 (stable within this range) [Lacticaseibacillus casei]
Storage: -20°C, 50 mM phosphate buffer, pH 7.0, 10% v/v glycerol, stable for several weeks [Lacticaseibacillus casei]

Wheelock, C.E.; Eder, K.J.; Werner, I.; Huang, H.; Jones, P.D.; Brammell, B.F.; Elskus, A.A.; Hammock, B.D. Individual variability in esterase activity and CYP1A levels in Chinook salmon (Oncorhynchus tshawytscha) exposed to esfenvalerate and chlorpyrifos (2005), Aquat. Toxicol., 74, 172-192.
Organisms: Oncorhynchus tshawytscha
Protein: juvenile, after exposure to chlorpyrifos or esfenvalerate
Inhibitors (-): chlorpyrifos (significant inhibition of 56% and 79% after exposure to 0.0012 and 0.0073 mg/l, resp.); exposure to esfenvalerate has little effect on enzyme activity
Source tissue: liver
Application: diagnostics (use of enzyme as a more sensitive biomarker for exposure to organophosphate than acetylcholinesterase. Enzyme is not suitable as a biomarker for pyrethroid exposure)

Kuster, E. Cholin- and carboxylesterase activities in developing zebrafish embryos (Danio rerio) and their potential use for insecticide hazard assessment (2005), Aquat. Toxicol., 75, 76-85.
Organisms: Danio rerio
Inhibitors (-): paraoxon-methyl (0.0004 mM, complete inhibition)
Specific activity: 4 µmol/min/mg (6 somite stage, 22°C); 16 µmol/min/mg (Long Pec stage, 22°C)
Source tissue: embryo (first 48 h post-fertilization)

Nishi, K.; Huang, H.; Kamita, S.G.; Kim, I.H.; Morisseau, C.; Hammock, B.D. Characterization of pyrethroid hydrolysis by the human liver carboxylesterases hCE-1 and hCE-2 (2006), Arch. Biochem. Biophys., 445, 115-123.
Organisms: Homo sapiens
Protein: CES1 (P23141) (isoforms hCE-1 and hCE-2, recombinant enzymes)
Substrates and products: (R)-cyano(6-methoxy-2-naphthyl)methyl (1R,3R)-3-(2,2-dichlorovinyl)-2,2-dimethylcyclopropanecarboxylate + H2O -> (2R)-hydroxy(6-methoxy-2-naphthyl)acetonitrile + (1R,3R)-3-(2,2-dichlorovinyl)-2,2-dimethylcyclopropanecarboxylic acid; (R)-cyano(6-methoxy-2-naphthyl)methyl (1R,3S)-3-(2,2-dichlorovinyl)-2,2-dimethylcyclopropanecarboxylate + H2O -> (2R)-hydroxy(6-methoxy-2-naphthyl)acetonitrile + (1R,3S)-3-(2,2-dichlorovinyl)-2,2-dimethylcyclopropanecarboxylic acid; (R)-cyano(6-methoxy-2-naphthyl)methyl (1S,3R)-3-(2,2-dichlorovinyl)-2,2-dimethylcyclopropanecarboxylate + H2O -> (2R)-hydroxy(6-methoxy-2-naphthyl)acetonitrile + (1S,3R)-3-(2,2-dichlorovinyl)-2,2-dimethylcyclopropanecarboxylic acid; (R)-cyano(6-methoxy-2-naphthyl)methyl (1S,3S)-3-(2,2-dichlorovinyl)-2,2-dimethylcyclopropanecarboxylate + H2O -> (2R)-hydroxy(6-methoxy-2-naphthyl)acetonitrile + (1S,3S)-3-(2,2-dichlorovinyl)-2,2-dimethylcyclopropanecarboxylic acid; (R)-cyano(6-methoxynaphthalen-2-yl)methyl (2R)-2-(4-chlorophenyl)-3-methylbutanoic acid + H2O -> (2R)-hydroxy(6-methoxy-2-naphthyl)acetonitrile + (2R)-2-(4-chlorophenyl)-3-methylbutanoic acid; (S)-cyano(6-methoxy-2-naphthyl)methyl (1R,3R)-3-(2,2-dichlorovinyl)-2,2-dimethylcyclopropanecarboxylate + H2O -> (2S)-hydroxy(6-methoxy-2-naphthyl)acetonitrile + (1R,3R)-3-(2,2-dichlorovinyl)-2,2-dimethylcyclopropanecarboxylic acid; (S)-cyano(6-methoxy-2-naphthyl)methyl (1R,3S)-3-(2,2-dichlorovinyl)-2,2-dimethylcyclopropanecarboxylate + H2O -> (2S)-hydroxy(6-methoxy-2-naphthyl)acetonitrile + (1R,3S)-3-(2,2-dichlorovinyl)-2,2-dimethylcyclopropanecarboxylic acid; (S)-cyano(6-methoxy-2-naphthyl)methyl (1S,3R)-3-(2,2-dichlorovinyl)-2,2-dimethylcyclopropanecarboxylate + H2O -> (2S)-hydroxy(6-methoxy-2-naphthyl)acetonitrile + (1S,3R)-3-(2,2-dichlorovinyl)-2,2-dimethylcyclopropanecarboxylic acid; (S)-cyano(6-methoxy-2-naphthyl)methyl (1S,3S)-3-(2,2-dichlorovinyl)-2,2-dimethylcyclopropanecarboxylate + H2O -> (2S)-hydroxy(6-methoxy-2-naphthyl)acetonitrile + (1S,3S)-3-(2,2-dichlorovinyl)-2,2-dimethylcyclopropanecarboxylic acid; (S)-cyano(6-methoxynaphthalen-2-yl)methyl (2R)-2-(4-chlorophenyl)-3-methylbutanoic acid + H2O -> (2S)-hydroxy(6-methoxy-2-naphthyl)acetonitrile + (2R)-2-(4-chlorophenyl)-3-methylbutanoic acid; cyano(3-phenoxyphenyl)methyl 3-(2,2-dichlorovinyl)-2,2-dimethylcyclopropanecarboxylate + H2O -> hydroxy(3-phenoxyphenyl)acetonitrile + 3-(2,2-dichlorovinyl)-2,2-dimethylcyclopropanecarboxylic acid; cyano(6-methoxy-2-naphthyl)methyl 2,2,3,3-tetramethylcyclopropanecarboxylate + H2O -> hydroxy(6-methoxy-2-naphthyl)acetonitrile + 2,2,3,3-tetramethylcyclopropanecarboxylic acid; cyano(6-methoxynaphthalen-2-yl)methyl 2,2-dimethyl-3-(2-methylprop-1-en-1-yl)cyclopropanecarboxylic acid + H2O -> hydroxy(6-methoxy-2-naphthyl)acetonitrile + 2,2-dimethyl-3-(2-methylprop-1-en-1-yl)cyclopropanecarboxylic acid; both enzyme isoforms hydrolyze type I and type II pyrethroids with strong stereoselectivity; p-nitrophenyl acetate + H2O -> p-nitrophenol + acetate
KM: 0.0003 mM for (R)-cyano(6-methoxy-2-naphthyl)methyl (1R,3R)-3-(2,2-dichlorovinyl)-2,2-dimethylcyclopropanecarboxylate (isoform hCE-1, pH 8.0, 37°C); 0.0003 mM for (S)-cyano(6-methoxy-2-naphthyl)methyl (1R,3R)-3-(2,2-dichlorovinyl)-2,2-dimethylcyclopropanecarboxylate (isoform hCE-1, pH 8.0, 37°C); 0.0007 mM for (S)-cyano(6-methoxy-2-naphthyl)methyl (1R,3S)-3-(2,2-dichlorovinyl)-2,2-dimethylcyclopropanecarboxylate (isoform hCE-1, pH 8.0, 37°C); 0.0007 mM for (R)-cyano(6-methoxynaphthalen-2-yl)methyl (2R)-2-(4-chlorophenyl)-3-methylbutanoic acid (isoform hCE-1, pH 8.0, 37°C); 0.0008 mM for (S)-cyano(6-methoxynaphthalen-2-yl)methyl (2R)-2-(4-chlorophenyl)-3-methylbutanoic acid (isoform hCE-1, pH 8.0, 37°C); 0.0009 mM for (R)-cyano(6-methoxy-2-naphthyl)methyl (1R,3R)-3-(2,2-dichlorovinyl)-2,2-dimethylcyclopropanecarboxylate (isoform hCE-2, pH 8.0, 37°C); 0.0009 mM for (R)-cyano(6-methoxynaphthalen-2-yl)methyl (2R)-2-(4-chlorophenyl)-3-methylbutanoic acid (isoform hCE-2, pH 8.0, 37°C); 0.0014 mM for (S)-cyano(6-methoxy-2-naphthyl)methyl (1S,3S)-3-(2,2-dichlorovinyl)-2,2-dimethylcyclopropanecarboxylate (isoform hCE-1, pH 8.0, 37°C); 0.0015 mM for (R)-cyano(6-methoxy-2-naphthyl)methyl (1S,3S)-3-(2,2-dichlorovinyl)-2,2-dimethylcyclopropanecarboxylate (isoform hCE-1, pH 8.0, 37°C); 0.0015 mM for cyano(6-methoxy-2-naphthyl)methyl 2,2,3,3-tetramethylcyclopropanecarboxylate (isoform hCE-1, pH 8.0, 37°C); 0.0017 mM for (R)-cyano(6-methoxy-2-naphthyl)methyl (1R,3S)-3-(2,2-dichlorovinyl)-2,2-dimethylcyclopropanecarboxylate (isoform hCE-1, pH 8.0, 37°C); 0.0017 mM for (R)-cyano(6-methoxy-2-naphthyl)methyl (1S,3S)-3-(2,2-dichlorovinyl)-2,2-dimethylcyclopropanecarboxylate (isoform hCE-2, pH 8.0, 37°C); 0.0018 mM for cyano(6-methoxynaphthalen-2-yl)methyl 2,2-dimethyl-3-(2-methylprop-1-en-1-yl)cyclopropanecarboxylic acid (isoform hCE-1, pH 8.0, 37°C); 0.0019 mM for (R)-cyano(6-methoxy-2-naphthyl)methyl (1S,3R)-3-(2,2-dichlorovinyl)-2,2-dimethylcyclopropanecarboxylate (isoform hCE-1, pH 8.0, 37°C); 0.0019 mM for (R)-cyano(6-methoxy-2-naphthyl)methyl (1S,3R)-3-(2,2-dichlorovinyl)-2,2-dimethylcyclopropanecarboxylate (isoform hCE-2, pH 8.0, 37°C); 0.002 mM for cyano(3-phenoxyphenyl)methyl 3-(2,2-dichlorovinyl)-2,2-dimethylcyclopropanecarboxylate (isoform hCE-1, pH 8.0, 37°C); 0.002 mM for (S)-cyano(6-methoxynaphthalen-2-yl)methyl (2R)-2-(4-chlorophenyl)-3-methylbutanoic acid (isoform hCE-2, pH 8.0, 37°C); 0.0021 mM for cyano(6-methoxynaphthalen-2-yl)methyl 2,2-dimethyl-3-(2-methylprop-1-en-1-yl)cyclopropanecarboxylic acid (isoform hCE-2, pH 8.0, 37°C); 0.0024 mM for (S)-cyano(6-methoxy-2-naphthyl)methyl (1S,3R)-3-(2,2-dichlorovinyl)-2,2-dimethylcyclopropanecarboxylate (isoform hCE-1, pH 8.0, 37°C); 0.0025 mM for (R)-cyano(6-methoxy-2-naphthyl)methyl (1R,3S)-3-(2,2-dichlorovinyl)-2,2-dimethylcyclopropanecarboxylate (isoform hCE-2, pH 8.0, 37°C); 0.0025 mM for (S)-cyano(6-methoxy-2-naphthyl)methyl (1R,3R)-3-(2,2-dichlorovinyl)-2,2-dimethylcyclopropanecarboxylate (isoform hCE-2, pH 8.0, 37°C); 0.0028 mM for (S)-cyano(6-methoxy-2-naphthyl)methyl (1R,3S)-3-(2,2-dichlorovinyl)-2,2-dimethylcyclopropanecarboxylate (isoform hCE-2, pH 8.0, 37°C); 0.0031 mM for p-nitrophenyl acetate (isoform hCE-2, pH 8.0, 37°C); 0.0038 mM for (S)-cyano(6-methoxy-2-naphthyl)methyl (1S,3R)-3-(2,2-dichlorovinyl)-2,2-dimethylcyclopropanecarboxylate (isoform hCE-2, pH 8.0, 37°C); 0.004 mM for (S)-cyano(6-methoxy-2-naphthyl)methyl (1S,3S)-3-(2,2-dichlorovinyl)-2,2-dimethylcyclopropanecarboxylate (isoform hCE-2, pH 8.0, 37°C); 0.0054 mM for cyano(6-methoxy-2-naphthyl)methyl 2,2,3,3-tetramethylcyclopropanecarboxylate (isoform hCE-2, pH 8.0, 37°C); 0.0091 mM for cyano(3-phenoxyphenyl)methyl 3-(2,2-dichlorovinyl)-2,2-dimethylcyclopropanecarboxylate (isoform hCE-2, pH 8.0, 37°C); 0.027 mM for p-nitrophenyl acetate (isoform hCE-1,pH 8.0, 37°C)
kcat: 17 s-1 for p-nitrophenyl acetate (isoform hCE-1, pH 8.0, 37°C); 70 s-1 for p-nitrophenyl acetate (isoform hCE-2, pH 8.0, 37°C)
Specific activity: enzymic activities against further pyrethroid substrates
Source tissue: liver